Text mining of the figure suggests these Homo sapiens genes: DCAF1, PLK1, EME1, ATR, ATM
Text mining of the figure suggests these Mus musculus genes: Dcaf1, Plk1, Eme1, Atr, Atm

Caption: Model of G2/M cell cycle arrest and mechanisms by which it is affected by Vpr. Graphical depiction of the cdc2-mediated cell cycle arrest pathway, including points at which Vpr has been demonstrated to alter signaling in order to promote arrest.
Paper: Vpr Is a VIP: HIV Vpr and Infected Macrophages Promote Viral Pathogenesis. Jay Lubow, et al. Viruses. 2020 Aug;12(8):809. PMC7472745, F5
Pathway figure: G2/M cell cycle arrest and mechanisms by which it is affected by Vpr
